Reaction class: C8x-C8y:*-C6a:C8y+C8y-C8y+C8y
KEGG reaction class RC00569 (atom-type changes at the reaction centre, the different atoms and the matched atoms)

Substrate-product pairs
* 3,4-Dihydroxybenzoate / 3,4-Dihydroxyphthalate
* Orcinol / Orsellinate
* 3-Hydroxy-2-methylpyridine-5-carboxylate / 3-Hydroxy-2-methylpyridine-4,5-dicarboxylate
* 3-Cresol / 6-Methylsalicylate
* Resorcinol / 2,6-Dihydroxybenzoate
* Dronabinol / Delta9-Tetrahydrocannabinolate
* Cannabidiol / Cannabidiolic acid
* Tetracenomycin F1 / Decarboxytetracenomycin F1
* Tetracenomycin D3 / Tetracenomycin D1
* Tetracenomycin B3 / Tetracenomycin B1

Reactions
* 3,4-Dihydroxyphthalate <=> 3,4-Dihydroxybenzoate + CO2 (R01634)
* Orsellinate <=> Orcinol + CO2 (R02831)
* 3-Hydroxy-2-methylpyridine-4,5-dicarboxylate <=> 3-Hydroxy-2-methylpyridine-5-carboxylate + CO2 (R03461)
* 6-Methylsalicylate <=> 3-Cresol + CO2 (R03567)
* Tetracenomycin F1 <=> Decarboxytetracenomycin F1 (R06707)
* Tetracenomycin D3 <=> Tetracenomycin D1 (R06710)
* Tetracenomycin B3 <=> Tetracenomycin B1 (R06711)
* 2,6-Dihydroxybenzoate <=> Resorcinol + CO2 (R11353)
* Delta9-Tetrahydrocannabinolate <=> Dronabinol + CO2 (R12102)
* Cannabidiolic acid <=> Cannabidiol + CO2 (R12103)

Pathways
* Benzoate degradation (rn00362)
* Polycyclic aromatic hydrocarbon degradation (rn00624)
* Vitamin B6 metabolism (rn00750)
* Biosynthesis of various plant secondary metabolites (rn00999)
* Biosynthesis of type II polyketide products (rn01057)
* Metabolic pathways (rn01100)
* Biosynthesis of secondary metabolites (rn01110)
* Microbial metabolism in diverse environments (rn01120)

Orthologs
* 3,4-dihydroxyphthalate decarboxylase [EC:4.1.1.69] (K18256)
* 3-hydroxy-2-methylpyridine-4,5-dicarboxylate 4-decarboxylase [EC:4.1.1.51] (K18613)
* gamma-resorcylate decarboxylase [EC:4.1.1.103] (K20941)
